Pathway figure: Enolase 1, a Moonlighting Protein, as a Potential Target for Cancer Treatment
Paper: Enolase 1, a Moonlighting Protein, as a Potential Target for Cancer Treatment. Gan Qiao, et al. Int J Biol Sci. 2021;17(14):3981-3992. PMC8495383, F3
Text mining of the figure suggests these Homo sapiens genes: PIGR, TLR4, ENO1, MAPK7, ELF2, MEF2C, ERBB2
Text mining of the figure suggests these Mus musculus genes: Pigr, Tlr4, Mapk7, Elf2, Mef2c, Erbb2

Caption: The schematic diagram illustrated that (A) ENO1 binding with TLR4, uPAR and Plg-Rs, and (B) MBP-1 (ENO1) mediated signal transduction. (①) ENO1 is able to activate the CD14-dependent TLR4 pathway via binding with TLR4 on monocytes involving in a dual mechanism firstly pro-inflammatory and secondly anti-inflammatory. (②) As a plasminogen receptor (PLGR), ENO1 could binding with Plg-Rs to promote invasion of monocytes into lungs in mice and humans (③) ENO1 interact with uPAR to activates serine/threonine kinase 1-2 (ERK) and Rac family small GTPase to accumulate ROS produce and senescence of pancreatic ductal adenocarcinoma cells. (④) alternative splicing of ENO1 mRNA could be controlled by the AKT/eIF2α axis. (⑤) MBP-1 regulates prostate cancer cell growth by inducing proteasome mediated degradation of the MEK5 to inhibit the MEK5/MAPK7-mediated activation of MEF2C and NF-κB. (⑥) MBP-1 suppresses tumorigenesis and regulates the development and metastasis of cancer cells by regulating genes expression, including c-Myc, COX-2 and ERBB2.
